CYP2C19 (Cytochrome P450 2C19, P33261), Homo sapiens
====================================================

Lipid metabolism enzyme curated in SwissLipids (SLP:000001589). Curated reactions: 11.

- O2 + reduced-[NADPH--hemoprotein reductase] + (5Z,8Z,11Z,14Z)-eicosatetraenoate => (14R,15S)-epoxy-(5Z,8Z,11Z)-eicosatrienoate + oxidized-[NADPH--hemoprotein reductase] + H2O + H+ [RHEA:49861]
- (5Z,8Z,11Z,14Z)-eicosatetraenoate + O2 + reduced-[NADPH--hemoprotein reductase] => H2O + oxidized-[NADPH--hemoprotein reductase] + H+ + (11S,12R)-epoxy-(5Z,8Z,14Z)-eicosatrienoate [RHEA:49877]
- (5Z,8Z,11Z,14Z)-eicosatetraenoate + O2 + reduced-[NADPH--hemoprotein reductase] => oxidized-[NADPH--hemoprotein reductase] + (11R,12S)-epoxy-(5Z,8Z,14Z)-eicosatrienoate + H2O + H+ [RHEA:49881]
- reduced-[NADPH--hemoprotein reductase] + O2 + (5Z,8Z,11Z,14Z)-eicosatetraenoate => H+ + H2O + oxidized-[NADPH--hemoprotein reductase] + (8R,9S)-epoxy-(5Z,11Z,14Z)-eicosatrienoate [RHEA:49885]
- reduced-[NADPH--hemoprotein reductase] + (5Z,8Z,11Z)-eicosatrienoate + O2 => oxidized-[NADPH--hemoprotein reductase] + 19-hydroxy-(5Z,8Z,11Z)-eicosatrienoate + H2O + H+ [RHEA:50077]
- O2 + (4Z,7Z,10Z,13Z,16Z,19Z)-docosahexaenoate + reduced-[NADPH--hemoprotein reductase] => oxidized-[NADPH--hemoprotein reductase] + H2O + 21-hydroxy-(4Z,7Z,10Z,13Z,16Z,19Z)-docosahexaenoate + H+ [RHEA:50089]
- O2 + (5Z,8Z,11Z,14Z)-eicosatetraenoate + reduced-[NADPH--hemoprotein reductase] => 19-hydroxy-(5Z,8Z,11Z,14Z)-eicosatetraenoate + H2O + H+ + oxidized-[NADPH--hemoprotein reductase] [RHEA:39760]
- (5Z,8Z,11Z,14Z,17Z)-eicosapentaenoate + O2 + reduced-[NADPH--hemoprotein reductase] => 19-hydroxy-(5Z,8Z,11Z,14Z,17Z)-eicosapentaenoate + H2O + H+ + oxidized-[NADPH--hemoprotein reductase] [RHEA:39788]
- 1 (4Z,7Z,10Z,13Z,16Z,19Z)-docosahexaenoate + 1 O2 + 1 FMNH2 => 1 (19R,20S)-epoxy-(4Z,7Z,10Z,13Z,16Z)-docosapentaenoate + 1 H2O + 1 H+ + 1 FMN [RHEA:52121]
- 1 (4Z,7Z,10Z,13Z,16Z,19Z)-docosahexaenoate + 1 O2 + 1 FMNH2 => 1 FMN + 1 H2O + 1 H+ + 1 (19S,20R)-epoxy-(4Z,7Z,10Z,13Z,16Z)-docosapentaenoate [RHEA:52125]
- (5Z,8Z,11Z,14Z,17Z)-eicosapentaenoate + O2 + reduced-[NADPH--hemoprotein reductase] => (17R,18S)-epoxy-(5Z,8Z,11Z,14Z)-eicosatetraenoate + H2O + H+ + oxidized-[NADPH--hemoprotein reductase] [RHEA:39780]